ZNF512: innate immunity interactions
Curated in InnateDB. Organism: Homo sapiens.

- RNF2 (RING1B) physically associates with ZNF512 (physical association). anti bait coimmunoprecipitation, epithelial cell, prostate gland, PMID 24457600